Organism: Saccharomyces cerevisiae S288C
Source: YMDB

Proteins:
Tyrosine-protein phosphatase 1 (PTP1, YDL230W, P25044); Tyrosine-protein phosphatase 2 (PTP2, YOR208W, P29461); Mitogen-activated protein kinase HOG1 (HOG1, YLR113W, P32485); Osmosensing histidine protein kinase SLN1 (SLN1, YIL147C, P39928); High osmolarity signaling protein SHO1 (SHO1, YER118C, P40073); Osmolarity two-component system protein SSK1 (SSK1, YLR006C, Q07084); Phosphorelay intermediate protein YPD1 (YPD1, YDL235C, Q07688)

Metabolites:
phosphate

Pathway: Stress-activated signalling pathways: low osmolarity (PW002515)